Organism: Homo sapiens

Steps:

Step 1. Defective POMGNT1 does not transfer GlcNAc from UDP-GlcNAc to Man-O-Ser-DAG1
Failed reaction: it does not take place, and no products form. Normal inputs: UDP-GlcNAc + Man-DAG1 {O-mannosyl-L-serine}
Takes place in: Golgi lumen
Defective catalyst: POMGNT1 mutants [Golgi membrane], lacking its normal beta-1,3-galactosyl-O-glycosyl-glycoprotein beta-1,3-N-acetylglucosaminyltransferase activity (EC 2.4.1.146)
Protein O-linked-mannose beta-1,2-N-acetylglucosaminyltransferase 1 (POMGNT1; CAZy family GT61; MIM:606822) mediates the transfer of N-acetylglucosaminyl (GlcNAc) residues to mannosylated proteins such as mannose-O-serine-dystroglycan (man-O-Ser-DAG1). DAG1 is a cell surface protein that plays an important role in the assembly of the extracellular matrix in muscle, brain, and peripheral nerves by linking the basal lamina to cytoskeletal proteins. Defects in POMGNT1 (MIM:606822) result in disrupted glycosylation of DAG1 and can cause severe congenital muscular dystrophy-dystroglycanopathies ranging from a severe type A3 (MDDGA3; MIM:253280), through a less severe type B3 (MDDGB3; MIM:613151) to a milder type C3 (MDDGC3; MIM:613157) (Bertini et al. 2011, Wells 2013). Several mutations in POMGNT1 are known (MIM:606822) and mutations causing the severest type A3 include S550N, P493R, R605Vfs*29 (Yoshida et al. 2001), R63* (Taniguchi et al. 2003, Mercuri et al. 2009) and W475* (Godfrey et al. 2007).
Where:
  UDP-GlcNAc = UDP-N-acetyl-alpha-D-glucosamine(2-)
  POMGNT1 mutants = any of POMGNT1 P493R, POMGNT1 R605Vfs*29, POMGNT1 R63*, POMGNT1 S550N, POMGNT1 W475*
  POMGNT1 R605Vfs*29: with Replacement of residues 605 to 632 by VATIGACGDCFGRRTTSWWWGSRLPPTQ
References, PMID: 19299310, 23329833, 12588800, 17878207, 22172424, 11709191

Members (2): DAG1, POMGNT1

Pathway: Defective POMGNT1 causes MDDGA3, MDDGB3 and MDDGC3
Reactome R-HSA-5083628

Part of: Diseases associated with O-glycosylation of proteins

Protein O-linked-mannose beta-1,2-N-acetylglucosaminyltransferase 1 (POMGNT1; CAZy family GT61; MIM:606822) mediates the transfer of N-acetylglucosaminyl (GlcNAc) residues to mannosylated proteins such as mannose-O-serine-dystroglycan (man-O-Ser-DAG1). DAG1 is a cell surface protein that plays an important role in the assembly of the extracellular matrix in muscle, brain, and peripheral nerves by linking the basal lamina to cytoskeletal proteins. Defects in POMGNT1 (MIM:606822) result in disrupted glycosylation of DAG1 and can cause severe congenital muscular dystrophy-dystroglycanopathies ranging from a severe type A3 (MDDGA3; MIM:253280), through a less severe type B3 (MDDGB3; MIM:613151) to a milder type C3 (MDDGC3; MIM:613157) (Bertini et al. 2011, Wells 2013).
References, PMID: 23329833, 22172424